# obexelimab
Type: antibody

Targets:
Fc gamma receptor IIa [FCGR2A] (antibody, binding; pKd 9.1; human; PMID 18691763)
Fc gamma receptor IIb [FCGR2B] (antibody, binding; pKd 8.4; human; PMID 18691763)